Text mining of the figure suggests these Homo sapiens genes: POGLUT1, TGFB1, SMAD3, CDKN1A, NOTCH1, NOTCH2, NOTCH3, NOTCH4, CDKN2A, H3P10, TCEAL1, NSG1, H3P16

Caption: Dual role of POGLUT1 in cell cycle progression or supression is cell-type specific. Up to now, a complete signaling pathway for cell proliferation or inhibition in response to overexpression of POGLUT1 is not fully explained; however, POGLUT1’ association with Notch and TGF-β1 signaling pathways has been observed. A In U937 and endometrial cancer cells, higher expression of POGLUT1 increases Notch signaling and HES-1 level, which in turn decreases P27 level without altering p15 and p16, and induces cell cycle progression or tumorigenesis. B Evidently, decreased expression level of p16 upon overexpressing POGLUT1 has also been observed, which explains the involvement of more than one signaling route in regulating CDKIs level. Upregulated POGLUT1 reduces Smad3 phosphorylation in breast cancer cells by repressing p16 expression in the presence of TGF-β1, thus promoting BT474 cell proliferation. C In contrast, overexpression of POGLUT1 in 293TRex cells triggers cell cycle arrest and increases Smad3 protein stability via inhibiting its proteasomal degradation. In fact, POGLUT1 enhances TGF-β1 signaling by modulating Smad3 expression and increases level of CDKIs p27 and p21, which bind with CDKs enzymes to block cell proliferation.
Paper: Structure, function, and pathology of protein O-glucosyltransferases. Muhammad Zubair Mehboob, et al. Cell Death Dis. 2021 Jan;12(1):71. PMC7803782, F6
Pathway figure: Structure, function, and pathology of protein O-glucosyltransferases
